# MXD1
Type: protein
Organism: Homo sapiens
Identifier: Q05195
Protein name: Max dimerization protein 1

Curated causal relations that act on it:
1. SMC3 (Structural maintenance of chromosomes protein 3) down-regulates the activity of MXD1 by binding.
  Evidence (PMID 9528857; Chlorocebus aethiops, CV-1 cell; 2): We identified a novel ZIP-containing protein, Mmip1 (Mad member interacting protein 1) that strongly dimerizes with all four Mad members, but not with c-myc. Mmip1 can inhibit DNA binding by Max-Mad heterodimers and, in vivo, can reverse the suppressive e ects of Mad proteins on c-myc functions.
2. AKT (protein family: AKT1, AKT2, AKT3) down-regulates MXD1 by phosphorylation at Ser145 (IERIRMDsIGSTVSS).
  Evidence (PMID 19526459; Homo sapiens): Here, we present evidence that akt inhibits mad1-mediated transcription repression by physical interaction with and phosphorylation of mad1.
3. AKT1 (RAC-alpha serine/threonine-protein kinase) down-regulates MXD1 by phosphorylation at Ser145 (IERIRMDsIGSTVSS).
  Evidence (PMID 19526459; Homo sapiens): Here, we present evidence that akt inhibits mad1-mediated transcription repression by physical interaction with and phosphorylation of mad1.
4. RPS6K (protein family: RPS6KA5, RPS6KA4, RPS6KA3, RPS6KA2, RPS6KA1) down-regulates MXD1 by phosphorylation at Ser145 (IERIRMDsIGSTVSS).
  Evidence (PMID 18451027; Homo sapiens): In this study, we showed that mad1 is a substrate of p90 ribosomal kinase (rsk) and p70 s6 kinase (s6k). Both rsk and s6k phosphorylate serine 145 of mad1 upon serum or insulin stimulation. Ser-145 phosphorylation of mad1 accelerates the ubiquitination and degradation of mad1 through the 26s proteasome pathway
5. RPS6KA1 (Ribosomal protein S6 kinase alpha-1) down-regulates MXD1 by phosphorylation at Ser145 (IERIRMDsIGSTVSS).
  Evidence (PMID 18451027; Homo sapiens): In this study, we showed that mad1 is a substrate of p90 ribosomal kinase (rsk) and p70 s6 kinase (s6k). Both rsk and s6k phosphorylate serine 145 of mad1 upon serum or insulin stimulation. Ser-145 phosphorylation of mad1 accelerates the ubiquitination and degradation of mad1 through the 26s proteasome pathway
6. RPS6KB1 (Ribosomal protein S6 kinase beta-1) down-regulates MXD1 by phosphorylation at Ser145 (IERIRMDsIGSTVSS).
  Evidence (PMID 18451027; Homo sapiens): Both rsk and s6k phosphorylate serine 145 of mad1 upon serum or insulin stimulation. Ser-145 phosphorylation of mad1 accelerates the ubiquitination and degradation of mad1 through the 26s proteasome pathway, which in turn promotes the transcriptional activity of myc.
7. RPS6KB2 (Ribosomal protein S6 kinase beta-2) down-regulates MXD1 by phosphorylation at Ser145 (IERIRMDsIGSTVSS).
  Evidence (PMID 18451027; Homo sapiens): In this study, we showed that mad1 is a substrate of p90 ribosomal kinase (rsk) and p70 s6 kinase (s6k). Both rsk and s6k phosphorylate serine 145 of mad1 upon serum or insulin stimulation. Ser-145 phosphorylation of mad1 accelerates the ubiquitination and degradation of mad1 through the 26s proteasome pathway